Pathway figure: Schematics of multitargeted actions of T1AM on metabolic and steroidogenic pathways
Paper: Metabolic profiling reveals reprogramming of lipid metabolic pathways in treatment of polycystic ovary syndrome with 3‐iodothyronamine. Ebru S. Selen Alpergin, et al. Physiol Rep. 2017 Jan;5(1):e13097. PMC5256158, F5
Text mining of the figure suggests these Homo sapiens genes: PPARG, TG, MAL, CIT, GPAM, FAS, SREBF1, SREBF2, PLIN2, STAR

Caption: Schematics of multitargeted actions of T1AM on metabolic and steroidogenic pathways. (A) Schematics of lipid metabolites and gene pathways in major tissues. The T1AM treatment group results in release of lipids from adipose tissue and consumption by muscle and liver while decreases lipid and cholesterol synthesis, and lipid storage in liver. However, T1AM results in increased estrogen synthesis in ovaries. (B) A schematic of T1AM action on glucose metabolism in muscle. T1AM normalizes glucose metabolism away from pentose phosphate pathway and lipid synthesis (by downregulation in expression of the P53 gene, and increased UDP‐glucose, pyruvate, and NADPH metabolites) toward glucose utilization in the mitochondria energy metabolism that leads to increased malate dehydrogenase (ME1) gene expression; (C) A schematic of the proposed T1AM effects on lipid and antioxidant pathways in liver. T1AM increases the hepatic antioxidant defense mechanism shown by glutathione accumulation. Solid arrows represent the direction of flow in the corresponding pathway, and dotted black arrows indicate one or more reactions in the corresponding pathway. Dotted arrow represents a trend toward the direction of the arrow. Abbreviations: Acarn: acetylcarnitine, Fatty acyl‐CoA: fatty acyl co‐enzyme A, FFA: free fatty acid, DNL: de novo lipogenesis.
